an N-(1,2-saturated acyl)sphinganine + NADPH + O2 + H(+) = an N-(2-hydroxyacyl)-sphinganine + NADP(+) + H2O
Rhea reaction RHEA:51660

Left side:
- an N-(1,2-saturated acyl)sphinganine [N-(1,2-saturated acyl)sphinganine]: CHEBI:86265; formula C20H40NO3R, charge 0; SMILES *CC(=O)N[C@@H](CO)[C@H](O)CCCCCCCCCCCCCCC
- NADPH [NADPH(4−)]: CHEBI:57783; formula C21H26N7O17P3, charge -4; SMILES NC(=O)C1=CN([C@@H]2O[C@H](COP(=O)([O-])OP(=O)([O-])OC[C@H]3O[C@@H](n4cnc5c(N)ncnc54)[C@H](OP(=O)([O-])[O-])[C@@H]3O)[C@@H](O)[C@H]2O)C=CC1
- O2 [dioxygen]: CHEBI:15379; formula O2, charge 0; SMILES O=O
- H(+) [hydron]: CHEBI:15378; formula H, charge 1; SMILES [H+]
Right side:
- an N-(2-hydroxyacyl)-sphinganine [N-(2-hydroxyacyl)sphinganine]: CHEBI:83247; formula C20H40NO4R, charge 0; SMILES *C(O)C(=O)N[C@@H](CO)[C@H](O)CCCCCCCCCCCCCCC
- NADP(+) [NADP(3−)]: CHEBI:58349; formula C21H25N7O17P3, charge -3; SMILES NC(=O)c1ccc[n+]([C@@H]2O[C@H](COP(=O)([O-])OP(=O)([O-])OC[C@H]3O[C@@H](n4cnc5c(N)ncnc54)[C@H](OP(=O)([O-])[O-])[C@@H]3O)[C@@H](O)[C@H]2O)c1
- H2O [water]: CHEBI:15377; formula H2O, charge 0; SMILES O
Reaction SMILES (left to right): *CC(=O)N[C@@H](CO)[C@H](O)CCCCCCCCCCCCCCC.NC(=O)C1=CN([C@@H]2O[C@H](COP(=O)([O-])OP(=O)([O-])OC[C@H]3O[C@@H](N4C=NC5=C4N=CN=C5N)[C@H](OP(=O)([O-])[O-])[C@@H]3O)[C@@H](O)[C@H]2O)C=CC1.O=O.[H+]>>*C(O)C(=O)N[C@@H](CO)[C@H](O)CCCCCCCCCCCCCCC.NC(=O)C1=CC=C[N+]([C@@H]2O[C@H](COP(=O)([O-])OP(=O)([O-])OC[C@H]3O[C@@H](N4C=NC5=C4N=CN=C5N)[C@H](OP(=O)([O-])[O-])[C@@H]3O)[C@@H](O)[C@H]2O)=C1.[H]O[H]
Status: approved, chemically balanced.
General form of 1 reaction(s):
- N-tetracosanoylsphinganine + NADPH + O2 + H(+) = N-(2-hydroxytetracosanoyl)-sphinganine + NADP(+) + H2O (RHEA:33659)
